Organism: Homo sapiens
Source: OmniPath curated transcription factor targets

Targets, with the resources that list them (6):
- CD2AP (CD2 associated protein): CollecTRI, DoRothEA, TRRUST; PMID 11956244
- COL4A1 (collagen type IV alpha 1 chain): CollecTRI, DoRothEA, TRRUST; PMID 12602071
- COL4A4 (collagen type IV alpha 4 chain): CollecTRI, DoRothEA, GEREDB, TRRUST; PMID 11175791
- NLRP2 (NLR family pyrin domain containing 2): CollecTRI, DoRothEA, TRRUST; PMID 10767331
- NPHS2 (NPHS2 stomatin family member, podocin): CollecTRI, DoRothEA, TRRUST; PMID 11956244, 11956245
- TCF3 (transcription factor 3): CollecTRI, DoRothEA, GEREDB, TRRUST; PMID 10767331

Transcription factor: LMX1B (LIM homeobox transcription factor 1 beta)
